Pathway figure: Biosynthetic pathway of violacein (black), staurosporine (blue), and rebeccamycin (red)
Paper: Biosynthesis of Violacein, Structure and Function of l-Tryptophan Oxidase VioA from Chromobacterium violaceum. Janis J. Füller, et al. J Biol Chem. 2016 Sep 16;291(38):20068-20084. PMC5025692, F1

Caption: Biosynthetic pathway of violacein (black), staurosporine (blue), and rebeccamycin (red). Orthologous enzymes VioA, StaO, or RebO and VioB, StaD, or RebD are involved in the initial pathway for the synthesis of violacein, staurosporine, and rebeccamycin, respectively (highlighted in gray). A Trp moiety (l-Trp) is converted into indole-3-pyruvic acid imine (IPA imine) and subsequently dimerized into a short-lived compound proposed as IPA imine dimer. Synthesis of rebeccamycin initially requires the chlorination of l-Trp to 7-Cl-Trp by virtue of RebH and RebF. Violacein biosynthesis then includes a VioE-dependent [1,2]-shift of the indole ring (curved arrow) resulting in protodeoxyviolaceinic acid. Subsequent VioD and VioC catalysis followed by a final autocatalytic oxidation step leads to the product violacein. A deoxyviolacein derivative is synthesized without involvement of VioD. For staurosporine and rebeccamycin biosynthesis, the IPA imine dimer is spontaneously converted into chromopyrrolic acid. Subsequent enzymes StaP, StaC, StaG, StaN, StaMA, StaMB or RebP, RebC, RebG, RebM then facilitate the synthesis of staurosporine or rebeccamycin.
